Camptodactyly-arthropathy-coxa vara-pericarditis syndrome
KEGG disease H00526
Also called: Jacobs syndrome
Category: Congenital malformation

The camptodactyly-arthropathy-coxa vara-pericarditis syndrome (CACP) is an autosomal recessive disorder caused by mutations in the Proteoglycan 4 (PRG4), a chondroitin sulfate proteoglycan that acts as a lubricant for the cartilage surface. Affected individuals present with arthropathy associated with camptodactyly. Some patients have pericarditis with effusions.

Genes:
PRG4 (proteoglycan 4)

Cross-references:
MeSH: C537560
OMIM: 208250

References:
Reginato AM and Olsen BR. The role of structural genes in the pathogenesis of osteoarthritic disorders. Arthritis Res 4:337-45 (2002) doi:10.1186/ar595
Shayan K et al. Synovial pathology in camptodactyly-arthropathy-coxa vara-pericarditis syndrome. Pediatr Dev Pathol 8:26-33 (2005) doi:10.1007/s10024-004-3035-z
Alazami AM et al. Novel PRG4 mutations underlie CACP in Saudi families. Hum Mutat 27:213 (2006) doi:10.1002/humu.9399
Offiah AC et al. Camptodactyly-arthropathy-coxa vara-pericarditis syndrome versus juvenile idiopathic arthropathy. AJR Am J Roentgenol 185:522-9 (2005) doi:10.2214/ajr.185.2.01850522
